Regulon: CadR regulon
Species: Corynebacterium kroppenstedtii DSM 44385
Database: RegPrecise 3
Biological process: Cadmium resistance
Effector: Cadmium, ion (Cd2+)
Regulator family: ArsR
Regulator locus tag: ckrop_1433
Regulog: CadR - Corynebacteriaceae
Regulator type: Transcription factor
Regulation mode: repressor
Size: 2 genes in 1 operons
Method: comparative genomics reconstruction; positions are relative to the first gene's start codon

Regulated operons:
Operon cadR-cadD
  Sites: TTCAGCAGCCGCTGTA at -27 (score 5.5); TCCAGTGCATGCTGAC at -8 (score 4.8)
  cadR (ckrop_1433): Predicted cadmium resistance transcriptional regulator CdrR, ArsR family
  cadD (ckrop_1434): Predicted permease, cadmium resistance protein
